xanthine dehydrogenase YagT iron-sulfur-binding subunit
KEGG ortholog K13483
Symbol: yagT

## Reactions catalysed
Hypoxanthine + NAD+ + H2O <=> Xanthine + NADH + H+ (R01768)
Xanthine + NAD+ + H2O <=> Urate + NADH + H+ (R02103)

## Pathways
Purine metabolism (map00230)
Metabolic pathways (map01100)
Microbial metabolism in diverse environments (map01120)
Nucleotide metabolism (map01232)

## Modules
Purine degradation, xanthine => urea (M00546)
Adenine ribonucleotide degradation, AMP => Urate (M00958)
Guanine ribonucleotide degradation, GMP => Urate (M00959)

## Genes in model organisms
Escherichia coli K-12 MG1655: paoA
Pseudomonas aeruginosa PAO1: PA1931

## Cross-references
COG: COG2080

## References
Neumann M et al. A periplasmic aldehyde oxidoreductase represents the first molybdopterin cytosine dinucleotide cofactor containing molybdo-flavoenzyme from Escherichia coli. FEBS J 276:2762-74 (2009) doi:10.1111/j.1742-4658.2009.07000.x
Hillerich B and Westpheling J. A new TetR family transcriptional regulator required for morphogenesis in Streptomyces coelicolor. J Bacteriol 190:61-7 (2008) doi:10.1128/JB.01316-07
